Conservative route to genome compaction in a miniature annelid
Conservative route to genome compaction in a miniature annelid. José M. Martín-Durán, et al. Nat Ecol Evol. 2021;5(2):231-242. PMC7854359, F4

a, Schematic representation of signalling pathways involved in cell growth/proliferation and organ size in animals. D. gyrociliatus shows conserved Hippo and PI3K/Akt/mTOR pathways (green boxes), but also divergences in the MYC pathway (orange box), one of the downstream regulators. See main text and Supplementary Table for a complete list of genes. b, Schematic representation of the MYC/MAX/MAD pathway and the interactions between the main protein partners. D. gyrociliatus lacks bona fide MAD and MNT proteins (the latter also absent in other members of Dinophilidae). c, Multiple protein alignment of the MBII repressor domain of MYC, highlighting how Dinophilidae exhibit point mutations in the critical tryptophan (W) residue.

Automatic matches of the figure's words to Homo sapiens gene names (unchecked): TNF, PTEN, MST1, LATS1, LATS2, MTOR, TSC2, TSC1, RHEB, MYC, MAX, MNT, MYCN, MYCL
Automatic matches of the figure's words to Mus musculus gene names (unchecked): Tnf, Pten, Mst1, Lats1, Lats2, Mtor, Tsc2, Tsc1, Rheb, Myc, Max, lz, Mnt, Mycn, Mycl
